Target: CHD3+CHD4+GATAD2A+GATAD2B+HDAC1+HDAC2+MBD2+MTA1+MTA2+MTA3+RBBP4+RBBP7
Organism: Homo sapiens
Identifier: complex of O94776_Q09028_Q12873_Q13330_Q13547_Q14839_Q16576_Q86YP4_Q8WXI9_Q92769_Q9BTC8_Q9UBB5

Regulation collected from pathway and interaction resources:
1. ZNF774 (Zinc finger protein 774) activates CHD3+CHD4+GATAD2A+GATAD2B+HDAC1+HDAC2+MBD2+MTA1+MTA2+MTA3+RBBP4+RBBP7 [SIGNOR; PMID 31659254]

Intercellular roles and location: intracellular